Subunit: NMT2
Organism: Homo sapiens

Complexes listed under this subunit:
NMT2, ARF6 [PDB; PDB:6pau]
HT_DM_Cluster317: NMT2, NMT1, ACBD6 [Compleat; PMID 22036573]